Matrine
KEGG compound C10774

Properties:
  Formula: C15H24N2O
  Exact mass: 248.1889
  Mol weight: 248.3639

Classification:
  Phytochemical compounds > Alkaloids > Alkaloids derived from lysine > Quinolizidine alkaloids
  Natural toxins > Phytotoxins > Alkaloids > Others

Cross-references:
  CAS: 519-02-8
  PubChem: 12957
  ChEBI: 6700
  KNApSAcK: C00002227
  3DMET: B04119
  NIKKAJI: J10.210E
